DAPK2
Organism: Homo sapiens

Complexes listed under this subunit:
1. DAPK2 x8 [PDB; PDB:2cke, PDB:1zws, PDB:2a2a, PDB:2a27, PDB:1wmk, PDB:1z9x]